TNFRSF11A
Type: protein
Organism: Homo sapiens
Identifier: Q9Y6Q6
Protein name: Tumor necrosis factor receptor superfamily member 11A

Targets:
- TNFRSF11A up-regulates the activity of NfKb-p65/p50 (complex) (indirect). PMID 10075662
- TNFRSF11A up-regulates Osteoclast_differentiation (phenotype) (indirect). PMID 17572386